LPL (Homo sapiens): relations recorded in Comparative Toxicogenomics Database
This database curates links between chemicals and genes. Its gene-to-gene pairs are inferred by rule, often only because both genes are linked to the same chemical, so the cited papers may not show a direct effect.

LPL catalyses a step that follows the step catalysed by ACHE [PMID 15910848, 23688862]; AKT1 [PMID 15910848, 32045588]; ANGPTL4 [PMID 15910848, 28842503]; APOA5 [PMID 15910848, 24097064]; APOC3 [PMID 15910848, 24097064]; CETP [PMID 15910848, 17931083, 25914138]; DGAT2 [PMID 1969408, 11481335, 15910848, 25164810, 25745068]; FADS2 [PMID 11916926, 15910848]; FASN [PMID 15910848, 18482975, 26670611]; INS [PMID 15910848]; IRS1 [PMID 10591678, 15910848]; MET [PMID 15910848, 32045588]; MIR125A [PMID 15910848, 33952798]; NR1I2 [PMID 15910848, 22790967]; NR5A2 [PMID 15910848, 29515023]; PCYT1A [PMID 15910848, 18930839]; PEBP1 [PMID 15910848, 26670611]; PKM [PMID 15910848, 18482975]; PLPP6 [PMID 15910848, 18930839]; PML [PMID 15910848, 32929351]; PON1 [PMID 14996478, 15910848]; PPARA [PMID 15910848, 20404010]; PRKAA2 [PMID 15910848, 18482975]; SIRT1 [PMID 15910848, 18482975]; SLC27A5 [PMID 15910848, 22531947].
LPL catalyses a step that follows the step catalysed by TRIB1 [PMID 15910848, 24097064].
LPL catalyses a step that precedes the step catalysed by AGT [PMID 16003179, 18698144, 22662114]; GSR [PMID 1901343, 20628023]; LDHB [PMID 20628023, 23437403]; NNT [PMID 20628023, 23504317]; NR1I3 [PMID 20628023, 32428594]; PC [PMID 20628023, 23504317]; PPARD [PMID 18698144, 22662114, 29289645]; SCARB1 [PMID 16030523, 17533223, 21291703]; SOD1 [PMID 20628023, 29419416].
LPL changes the state of ADIPOQ [PMID 20628023, 24802182]; AGER [PMID 19833897, 20628023]; ALB [PMID 16313995, 20628023]; APOA1 [PMID 1279089, 3942763, 5057882, 8728311, 8732771, 9151776 and 3 more]; APOB [PMID 1279089, 3942763, 5057882, 8728311, 8732771, 9151776 and 4 more]; APOE [PMID 1279089, 3942763, 5057882, 8728311, 8732771, 9151776 and 4 more]; AZGP1 [PMID 20628023, 24802182]; BID [PMID 12388107, 16030523, 19587355, 20628023, 20972769]; C1R [PMID 20628023, 24802182]; C1S [PMID 20628023, 24802182]; CALU [PMID 20628023, 24802182]; CASP1 [PMID 20628023, 27783111, 35607288, 35961541]; CASP3 [PMID 17309078, 18004065, 20628023, 22524206, 23453443, 24349266 and 8 more]; CASP9 [PMID 20628023, 30431688]; CCK [PMID 11786490]; CCL2 [PMID 16600694, 17665966, 19158351, 20628023, 22036992, 23329836 and 1 more]; CEACAM1 [PMID 19924377, 20628023]; CEBPA [PMID 20628023, 24376792]; CEBPB [PMID 20628023, 24376792]; CEBPD [PMID 20628023, 24376792]; CFL1 [PMID 20628023, 24802182]; CHD2 [PMID 20628023, 29042441]; COL1A1 [PMID 20628023, 24802182]; COL1A2 [PMID 20628023, 24802182]; COL3A1 [PMID 20628023, 24802182].
LPL changes the state of COL4A2 [PMID 20628023, 24802182]; COL5A1 [PMID 20628023, 24802182]; COL6A1 [PMID 20628023, 24802182]; COL6A2 [PMID 20628023, 24802182]; CTSL [PMID 20628023, 24802182]; CXCL5 [PMID 20628023, 32613381]; CXCL8 [PMID 17665966, 20628023, 21682256, 35264022]; DAXX [PMID 14505347, 20628023]; EDN1 [PMID 20628023, 24376792]; ENO1 [PMID 20628023, 24802182]; ENO2 [PMID 20628023, 24802182]; EP300 [PMID 20628023, 25192544]; ERBB2 [PMID 18655187, 20628023]; FN1 [PMID 16320596, 20628023, 21829520, 24802182]; GCG [PMID 838844, 11786490, 20628023]; GH1 [PMID 838844, 1890151, 11786490, 20628023]; GHRL [PMID 15998659, 18698144, 20628023, 22662114, 28834253]; GPT [PMID 20628023, 37586544]; GSDMD [PMID 20628023, 35607288]; GSN [PMID 20628023, 24802182]; HBB [PMID 20628023, 25679220, 28911973]; HIBCH [PMID 20628023, 24802182]; HIF1A [PMID 20628023, 25192544]; HMGB1 [PMID 19833897, 20628023]; HNF4A [PMID 17992261, 20628023].
LPL changes the state of HP [PMID 20628023, 24802182]; HSP90AA1 [PMID 18655187, 20628023]; HSP90B1 [PMID 20628023, 24802182]; HSPB1 [PMID 20628023, 24802182]; ICAM1 [PMID 15304054, 20628023]; IL18 [PMID 20628023, 34212273, 35607288]; IL1B [PMID 19861503, 20628023, 26341651, 30031708, 30802477, 31838053 and 4 more]; IL6 [PMID 14766238, 15304054, 15528032, 17665966, 20628023, 21682256 and 9 more]; INS [PMID 838844, 9032110, 10430617, 10967106, 15153144, 15531508 and 23 more]; IRS1 [PMID 10430617, 20628023]; JUN [PMID 19833897, 20628023, 28478229]; KCNMA1 [PMID 20628023, 21413024]; KCNMB1 [PMID 20628023, 21413024]; MAFA [PMID 20628023]; MAP3K5 [PMID 14505347, 20628023]; MMP1 [PMID 20628023]; MMP2 [PMID 20628023, 26179980]; MMP9 [PMID 20628023, 28478229]; MTOR [PMID 20628023]; NAMPT [PMID 20628023, 23536823]; NCOR1 [PMID 20628023, 33930463]; NR1H3 [PMID 12970175, 18435438]; NR2F1 [PMID 17992261, 20628023]; PAIP2 [PMID 12820898, 20628023]; PARP1 [PMID 17309078, 20628023, 28478229].
LPL changes the state of PEBP1 [PMID 20628023, 24802182]; PIK3R1 [PMID 10430617, 20628023]; PKM [PMID 20628023, 23086999]; PPARGC1A [PMID 20628023, 35445903]; PPY [PMID 15998659, 18698144, 22662114]; PSMB5 [PMID 20628023, 24802182]; PTGDS [PMID 20628023, 24802182]; PTK2 [PMID 17065336, 17309078, 18973755, 19767878, 19892008, 20224876 and 9 more]; PYY [PMID 15998659, 18698144, 22662114]; RELA [PMID 19833897, 20628023, 28478229, 33930463]; S100A12 [PMID 19833897, 20628023]; S100A8 [PMID 19833897, 20628023]; S100A9 [PMID 20628023, 24802182]; SELE [PMID 15304054, 20628023]; SERPINE1 [PMID 16320596, 20628023]; SERPINF1 [PMID 20628023, 24802182]; SHBG [PMID 17992261, 20628023]; SIRT1 [PMID 20628023, 24451382]; SLC2A5 [PMID 12820898, 20628023]; SOD1 [PMID 12626432, 20628023]; SOD2 [PMID 17309078, 20628023, 24802182]; SRI [PMID 20628023, 33930463]; TAGLN [PMID 20628023, 24802182]; TAS1R1 [PMID 20628023, 33992720]; TAS1R2 [PMID 20628023, 33992720].
LPL changes the state of TAS1R3 [PMID 20628023, 33992720]; TCF19 [PMID 20628023, 29042441]; TGFB1 [PMID 17199790, 20628023]; TIMP1 [PMID 20628023, 24802182]; TNF [PMID 11726202, 20628023, 26341651, 30031708, 30802477, 31838053 and 4 more]; TNFRSF11B [PMID 19924377, 20628023]; TXN [PMID 20628023, 24802182]; UCHL3 [PMID 20628023, 24802182]; VCAM1 [PMID 15304054, 20628023]; VEGFA [PMID 12147617, 20628023]; VIM [PMID 20628023, 24802182]; XBP1 [PMID 20628023, 31022492]; XRCC5 [PMID 20628023, 22926048]; XRCC6 [PMID 20628023, 22926048]; YY1 [PMID 20628023, 35445903].
LPL controls consumption of lipid [PMID 10233209]; triglyceride [PMID 1969408].
LPL controls expression of GBP1; ICAM1.
LPL controls production of triglyceride [PMID 18698144, 22662114].
LPL has its expression controlled by ESR1 [PMID 19059307]; ESR2 [PMID 20404318]; INS [PMID 20206132, 23086663, 27003841, 28437481, 28628672, 33836827 and 1 more]; NOG [PMID 27188386]; PPARA [PMID 24752549]; TGFB1 [PMID 20206132, 30165855].
LPL is affected by (+)-catechin [PMID 24763279]; 17beta-estradiol [PMID 14699072, 16643890, 20404318, 30165855, 31646340, 32145629]; 2,2',5,5'-tetrachlorobiphenyl [PMID 21703328]; 2,3,7,8-tetrachlorodibenzodioxine [PMID 7537747, 15800033, 16114106, 16960034, 17942748, 18827440 and 11 more]; 2,4,6-tribromophenol [PMID 31675489]; 22-Hydroxycholesterol [PMID 16142410]; 25-hydroxycholesterol [PMID 8567968]; 3,3',4,4',5-pentachlorobiphenyl [PMID 23196670, 29947894, 35477799]; 3,3',5,5'-tetrabromobisphenol A [PMID 31675489]; 3-isobutyl-1-methyl-7H-xanthine [PMID 19186324, 20206132, 22645054, 23086663, 27003841, 28437481 and 4 more]; 4,4'-sulfonyldiphenol [PMID 27003841, 27685785, 30951980, 33865937, 34186270, 35736896 and 1 more]; 7alpha-hydroxycholesterol [PMID 8567968]; 9-cis-retinoic acid [PMID 16142410]; Aloe emodin [PMID 22645054]; Arsenic Trioxide [PMID 19128835, 26705709]; Bisphenol A diglycidyl ether [PMID 22763116]; Bisphenol B [PMID 34186270]; DDT [PMID 25014179]; Delta(9)-tetrahydrocannabinol [PMID 18163980]; GW 3965 [PMID 31437187]; GW 7647 [PMID 31437187]; Insulin [PMID 34575692]; LY294002 [PMID 15994321]; PCB138 [PMID 21703328]; Resveratrol [PMID 16901463, 18555852, 23848300, 24012391, 24722352, 25338179].
LPL is affected by Rosiglitazone [PMID 11916924, 12021203, 12814394, 15277403, 15619071, 15887043 and 15 more]; S-(1,2-dichlorovinyl)-L-cysteine [PMID 35811015]; Vitamin D metabolite [PMID 33836827]; all-trans-retinoic acid [PMID 21934132, 33167477]; arsenite(3-) [PMID 31646340]; benzbromarone [PMID 18274627]; benzo[a]pyrene [PMID 20106945, 27901495]; beta-naphthoflavone [PMID 32858204]; bezafibrate [PMID 2907502, 8147947, 8593127, 9006809, 10628360, 11164425 and 1 more]; bis(2-ethylhexyl) phthalate [PMID 19245819, 31163220]; bisphenol A [PMID 15659569, 20019905, 21786754, 22662114, 23090578, 24105817 and 25 more]; bisphenol F [PMID 33865937, 34186270, 35736896]; cadmium atom [PMID 24095957, 31646340]; casticin [PMID 27862857]; cholesterol [PMID 26296894]; ciprofibrate [PMID 8593127]; cisplatin [PMID 27594783]; clofibrate [PMID 226883, 417937, 8593127]; cordycepin [PMID 34575692]; cortisol [PMID 17549480]; decabromodiphenyl ether [PMID 31675489]; dexamethasone [PMID 19186324, 20206132, 23086663, 25047013, 26018136, 27003841 and 6 more]; dibutyl phthalate [PMID 30218697]; dibutylstannane [PMID 29787037]; dimethylarsinic acid [PMID 23221991, 37567419].
LPL is affected by dioxygen [PMID 24236059]; dorsomorphin [PMID 27188386]; doxorubicin [PMID 29803840]; efavirenz [PMID 21619898]; enilconazole [PMID 32201337]; entinostat [PMID 27188386]; estrogen [PMID 3312052, 25014179]; fenofibrate [PMID 8593127, 11798191, 16595124, 24752549, 27071702]; fulvestrant [PMID 17974624, 31601247, 31646340]; gemfibrozil [PMID 8593127, 9006809]; hesperetin [PMID 25345581]; hydrogen peroxide [PMID 26339600]; indometacin [PMID 23086663, 28628672, 34575692]; linalool [PMID 24752549]; lipopolysaccharide [PMID 17379010, 21873422, 25613284, 35811015]; mangiferin [PMID 15975614, 22038976]; melatonin [PMID 20738756]; methylmercury chloride [PMID 28001369]; nevirapine [PMID 21619898]; nickel atom [PMID 24768652, 25583101]; ochratoxin A [PMID 20590410]; orlistat [PMID 12388125, 12573449, 15910848, 15994321, 17517063, 18079738 and 2 more]; perfluorooctane-1-sulfonic acid [PMID 18692542, 21705711, 23306105, 26548598, 28011154, 30738844 and 1 more]; phorbol 13-acetate 12-myristate [PMID 18435438, 30218697]; progestin [PMID 3312052].
LPL is affected by raloxifene hydrochloride [PMID 19059307]; silver molecular entity [PMID 29703973]; sodium arsenate [PMID 23221991]; sodium arsenite [PMID 23221991, 25879800, 29361514, 37682722, 37956786]; sunitinib [PMID 31533062]; tamoxifen [PMID 3108557, 14699072, 17555576, 19059307, 20937368]; tert-butyl hydroperoxide [PMID 15336504]; thapsigargin [PMID 29453283]; theophylline [PMID 16083514]; triadimefon [PMID 26705709]; tributylstannane [PMID 23322813, 24513447, 28011154, 29787037]; trichostatin A [PMID 24935251]; triclosan [PMID 22726953]; triflumizole [PMID 23086663]; triphenyl phosphate [PMID 23306105, 28163246, 28437481, 28934090]; troglitazone [PMID 10233209, 27003841, 28437481]; valproic acid [PMID 23179753, 25716160, 25979313, 26272509, 27188386]; vorinostat [PMID 27188386]; zidovudine [PMID 11741158, 16894629, 20032539].